Organism: Desulfomicrobium baculatum DSM 4028
Source: RegPrecise 3
Regulator type: Transcription factor
Size: 4 genes in 2 operons
Method: comparative genomics reconstruction; positions are relative to the first gene's start codon

Regulated operons:
Operon Dbac_3053-Dbac_3054-Dbac_3055
  Site: CGCAAACTGTATCTGTACCGC at -64 (score 4.4)
  Dbac_3053: Branched-chain amino acid transport protein azlC
  Dbac_3054: Branched-chain amino acid transport protein azlD
  Dbac_3055: putative aminotransferase
Operon Dbac_3052
  Site: GCGGTACAGATACAGTTTGCG at -536 (score 4.4)
  Dbac_3052: transcriptional regulator, GntR family

Regulon: DVU0030 regulon
Biological process: Amino acid transport
Regulator family: GntR/MocR
Regulator locus tag: Dbac_3052
Regulog: DVU0030 - Desulfovibrionales
